# Selenoprotein T (gene SELT, UniProt P62341, HMDBP10884, locus 3q25.1); also called SelT

Organism: Homo sapiens
EC: 1.8.1.9
General function: Involved in selenium binding
Domains: SelT (PF10262)

## Associated metabolites
Selenocysteine

## Gene Ontology
Function: binding; selenium binding
Process: cellular process; cellular homeostasis; cell redox homeostasis

## References
PMID 15489334, PMID 12975309, PMID 10567350